Drug group: CYP2C9 substrate
KEGG drug group DG01642

Class
  Metabolizing enzyme substrate

Members
  Alosetron
  D07129  Alosetron (INN)
  D02829  Alosetron hydrochloride (USAN)  <US>
  D10572  Fosnetupitant and palonosetron hydrochloride
  Fenfluramine
  D07945  Fenfluramine (INN)
  D04148  Fenfluramine hydrochloride (JAN/USAN)  <JP/US>
  D00336  Glyburide (USP); Glibenclamide (JP19/INN)  <JP/US>
  D00593  Glimepiride (JP19/USP/INN)  <JP/US>
  D09848  Pioglitazone hydrochloride and glimepiride tablets (JP19)  <JP/US>
  D01111  Nateglinide (JP19/USP/INN)  <JP/US>
  Warfarin
  D08682  Warfarin (INN)
  D00564  Warfarin sodium (USP)  <US>
  D01280  Warfarin potassium (JP19)  <JP>
  Avatrombopag
  D10306  Avatrombopag (USAN/INN)
  D10307  Avatrombopag maleate (JAN/USAN)  <JP/US>
  D11330  Voxelotor (USAN)  <US>
  Ibuprofen
  D00126  Ibuprofen (JP19/USP/INN)  <JP/US>
  D01122  Ibuprofen piconol (JP19/USAN)  <JP>
  D04490  Ibuprofen aluminum (USAN)
  D06606  Ibuprofen lysine (USAN); Ibuprofen L-lysine (JAN)  <JP/US>
  D08058  Ibuprofen arginine salt
  D08059  Ibuprofen sodium
  D09760  Ibuprofen sodium (USAN)
  D12597  Ibuprofen trelamine (USAN)
  D12598  Ibuprofen trelamine hydrochloride (USAN)
  D12265  Mavacamten (JAN/USAN/INN)  <JP/US>
  Bosentan
  D07538  Bosentan (INN)
  D01227  Bosentan (USAN); Bosentan hydrate (JAN)  <JP/US>
  D12963  Macitentan and tadalafil  <JP/US>
  Torasemide
  D00382  Torsemide (USP); Torasemide (JAN/INN)  <JP/US>
  D08619  Torasemide sodium
  Carvedilol
  D00255  Carvedilol (JP19/USP/INN)  <JP/US>
  D03415  Carvedilol phosphate (USAN); Carvedilol phosphate hydrate (JAN)  <US>
  Bepridil
  D07520  Bepridil (INN)
  D00631  Bepridil hydrochloride (USAN); Bepridil hydrochloride hydrate (JAN)  <JP>
  Losartan
  D08146  Losartan (INN)
  D00357  Losartan potassium (JP19/USP)  <JP/US>
  D00400  Valsartan (JP19/USP/INN)  <JP/US>
  D00523  Irbesartan (JP19/USP/INN)  <JP/US>
  Candesartan
  D00522  Candesartan (USAN/INN)
  D00626  Candesartan cilexetil (JP19/USP)  <JP/US>
  D07895  Losartan potassium and hydrochlorothiazide (JP19)  <JP/US>
  D10480  Irbesartan and trichlormethiazide  <JP>
  Fluvastatin
  D07983  Fluvastatin (INN)
  D00892  Fluvastatin sodium (JAN/USP)  <JP/US>
  Pitavastatin
  D01862  Pitavastatin calcium (JAN)  <US>
  D10568  Pitavastatin calcium hydrate (JP19)  <JP/US>
  D11092  Pitavastatin magnesium  <US>
  D10711  Pemafibrate (JAN)  <JP>
  Terbinafine
  D02375  Terbinafine (USAN/INN)
  D02219  Terbinafine hydrochloride (JP19/USP)  <JP/US>
  Doxepin
  D07875  Doxepin (INN)
  D00814  Doxepin hydrochloride (USP)  <US>
  D11400  Abrocitinib (JAN/USAN)  <JP/US>
  Ruxolitinib
  D09959  Ruxolitinib (USAN/INN)
  D09960  Ruxolitinib phosphate (JAN/USAN)  <JP/US>
  Diclofenac
  D07816  Diclofenac (USAN/INN)
  D00903  Diclofenac potassium (USP)  <US>
  D00904  Diclofenac sodium (JP19/USP)  <JP/US>
  D07817  Diclofenac diethylamine
  D07818  Diclofenac epolamine  <US>
  D07819  Diclofenac calcium
  D11976  Fezolinetant (JAN/USAN)  <US>
  D04463  Norgestrel and ethinylestradiol tablets (JP19)  <JP/US>
  D04484  Desogestrel and ethinylestradiol  <JP/US>
  Sildenafil
  D08514  Sildenafil (INN)
  D02229  Sildenafil citrate (JAN/USP)  <JP/US>
  D04112  Etravirine (JAN/USAN/INN)  <US>
  Cyclophosphamide
  D07760  Cyclophosphamide (INN)
  D00287  Cyclophosphamide (USP); Cyclophosphamide hydrate (JP19)  <JP/US>
  D01223  Capecitabine (JAN/USP/INN)  <JP/US>
  Selumetinib
  D09666  Selumetinib (USAN/INN)
  D10024  Selumetinib sulfate (JAN/USAN)  <JP/US>
  Momelotinib
  D10315  Momelotinib (USAN/INN)
  D10358  Momelotinib dihydrochloride (USAN)
  D10889  Momelotinib hydrochloride hydrate (JAN)  <JP/US>
  D11977  Fruquintinib (JAN/USAN)  <JP/US>
  D10927  Erdafitinib (JAN/USAN/INN)  <JP/US>
  D08870  Belinostat (USAN/INN)  <US>
  Vorasidenib
  D11834  Vorasidenib (USAN/INN)
  D11835  Vorasidenib citrate (USAN); Vorasidenib citric acid hydrate (JAN)  <JP/US>
  D00567  Celecoxib (JP19/USP/INN)  <JP/US>
  Nirogacestat
  D10960  Nirogacestat (USAN/INN)
  D11453  Nirogacestat hydrobromide (USAN)  <US>
  Elacestrant
  D11671  Elacestrant (USAN/INN)
  D11672  Elacestrant hydrochloride (USAN)  <US>
  Siponimod
  D11460  Siponimod (USAN/INN)
  D11072  Siponimod fumarate (USAN); Siponimod fumaric acid (JAN)  <JP/US>
  Etrasimod
  D10930  Etrasimod (USAN)
  D10931  Etrasimod arginine (USAN); Etrasimod L-arginine (JAN)  <JP/US>
  Deuruxolitinib
  D11866  Deuruxolitinib (USAN)
  D11867  Deuruxolitinib phosphate (USAN)  <US>
  D01583  Pirfenidone (JAN/USAN/INN)  <JP/US>
  Piroxicam
  D00127  Piroxicam (JP19/USP/INN)  <US>
  D05511  Piroxicam betadex (USAN)
  D05512  Piroxicam cinnamate (USAN)
  D05513  Piroxicam olamine (USAN)
  D01767  Tenoxicam (JAN/USAN/INN)
  D01866  Lornoxicam (JP19/USAN/INN)  <JP>
  D00969  Meloxicam (JAN/USP/INN)  <JP/US>
  D00452  Suprofen (JAN/USP/INN)
  Flurbiprofen
  D00330  Flurbiprofen (JP19/USP/INN)  <JP/US>
  D01475  Flurbiprofen axetil (JAN)  <JP>
  D02290  Flurbiprofen sodium (USP)  <US>
  D10254  Esflurbiprofen (JAN/USAN)
  D11576  Naproxen and esomeprazole magnesium  <US>
  D00151  Mefenamic acid (JP19/USP/INN)  <JP/US>
  D01056  Benzbromarone (JP19/USAN/INN)  <JP>
  Lesinurad
  D09921  Lesinurad (USAN/INN)
  D09922  Lesinurad sodium (USAN)
  Esketamine
  D07283  Esketamine (USAN/INN)
  D10627  Esketamine hydrochloride (JAN/USAN)  <US>
  Naratriptan
  D08255  Naratriptan (INN)
  D00674  Naratriptan hydrochloride (JAN/USP)  <JP/US>
  Rimegepant
  D10662  Rimegepant (USAN/INN)
  D10663  Rimegepant sulfate (USAN); Rimegepant sulfate hydrate (JAN)  <JP/US>
  Phenytoin
  D00512  Phenytoin (JP19/USP/INN)  <JP/US>
  D02103  Phenytoin sodium (USP); Phenytoin sodium for injection (JP19)  <JP/US>
  Fosphenytoin
  D07993  Fosphenytoin (INN)
  D02096  Fosphenytoin sodium (USP)  <US>
  D07595  Fosphenytoin sodium hydrate (JAN)  <JP>
  D03844  Phenytoin, phenobarbital and caffeine and sodium benzoate
  D07583  Phenytoin and phenobarbital  <JP>
  D07299  Lacosamide (JAN/USAN/INN)  <JP/US>
  D01514  Etizolam (JP19/INN)  <JP>
  D00457  Quazepam (JAN/USP/INN)  <JP/US>
  Zolpidem
  D08690  Zolpidem (INN)
  D00706  Zolpidem tartrate (JP19/USP)  <JP/US>
  Fluoxetine
  D00326  Fluoxetine (USAN/INN)
  D00823  Fluoxetine hydrochloride (JAN/USP)  <US>
  Sertraline
  D02360  Sertraline (INN)
  D00825  Sertraline hydrochloride (JAN/USP)  <JP/US>
  Vortioxetine
  D10184  Vortioxetine (USAN)
  D10185  Vortioxetine hydrobromide (JAN/USAN)  <JP/US>
  D12544  Vortioxetine hemihydrobromide (USAN)
  Methadone
  D08195  Methadone (BAN)
  D02102  Methadone hydrochloride (JAN/USP)  <JP/US>
  Olodaterol
  D10145  Olodaterol (USAN/INN)
  D10020  Olodaterol hydrochloride (JAN/USAN)  <US>
  Montelukast
  D08229  Montelukast (INN)
  D00529  Montelukast sodium (JP19/USP)  <JP/US>
  Dorzolamide
  D07871  Dorzolamide (INN)
  D00653  Dorzolamide hydrochloride (JP19/USP)  <JP/US>
  D10512  Brinzolamide and timolol maleate  <JP>
  D08493  Dorzolamide hydrochloride and timolol maleate (JP19)  <JP/US>
  Sarpogrelate
  D08508  Sarpogrelate (INN)
  D01624  Sarpogrelate hydrochloride (JP19)  <JP>
  Taletrectinib
  D12363  Taletrectinib (USAN/INN)
  D12364  Taletrectinib adipate (JAN/USAN)  <JP/US>
  Dordaviprone
  D12733  Dordaviprone (USAN/INN)
  D12734  Dordaviprone hydrochloride (JAN/USAN)  <US>
  D02027  Tranilast (JP19/USAN/INN)  <JP>
  D10746  Esflurbiprofen and mentha oil  <JP>
  D12756  Vonoprazan and amoxicillin  <US>
  D13120  Avutometinib and defactinib  <US>
  D01397  Ampiroxicam (JP19/INN)
  D01718  Mofezolac (JAN/INN)
  D08864  Azilsartan (JAN/USAN/INN)  <JP>
  D12253  Aficamten (USAN/INN)
